Lysine biosynthesis in Lactiplantibacillus plantarum
Subsystem of Koduru2022 - Lactobacillus plantarum ATCC8014 (BioModels MODEL2210190006), a genome-scale metabolic model of Lactiplantibacillus plantarum. It holds 19 reactions and 17 genes.

1. acetyl-diaminopimelate deacetylase (ADPDS), EC 3.5.1.47
   N6-Acetyl-LL-2,6-diaminoheptanedioate + H2O + H+ => LL-2,6-Diaminoheptanedioate + Acetate  (cytoplasm)
   Genes: COBRAProtein57 [CS400_RS09895]

2. diaminopimelate epimerase (DAPE), EC 5.1.1.7
   LL-2,6-Diaminoheptanedioate <=> meso-2,6-Diaminoheptanedioate  (cytoplasm)
   Genes: COBRAProtein206 [CS400_RS09430]

3. diaminopimelate decarboxylase (DAPDC), EC 4.1.1.20
   meso-2,6-Diaminoheptanedioate + H+ => CO2 + L-Lysine  (cytoplasm)
   Genes: COBRAProtein205 [CS400_RS07490]

4. UDP-N-acetylmuramoyl-L-alanyl-D-glutamyl-meso-2,6-diaminopimelate synthetase (UAAGDS), EC 6.3.2.13
   meso-2,6-Diaminoheptanedioate + ATP + UDP-N-acetylmuramoyl-L-alanyl-D-glutamate => ADP + H+ + Phosphate + UDP-N-acetylmuramoyl-L-alanyl-D-gamma-glutamyl-meso-2,6-diaminopimelate  (cytoplasm)
   Genes: COBRAProtein701 [CS400_RS04175]

5. N6 Acetyl LL 2 6 diaminoheptanedioate amidohydrolase (ADMHAH), EC 3.5.1.47
   H2O + N6-Acetyl-LL-2,6-diaminoheptanedioate <=> LL-2,6-Diaminoheptanedioate + Acetate  (cytoplasm)
   Genes: COBRAProtein57 [CS400_RS09895]

6. acetyldiaminopimelate transaminase (ADPTA), EC 1.7.1.7
   2-Oxoglutarate + N6-Acetyl-LL-2,6-diaminoheptanedioate + H+ <=> N-Acetyl-L-2-amino-6-oxopimelate + L-Glutamate  (cytoplasm)

7. apolipoprotein N-acyl transferase (APAT), EC 2.3.1.89
   Acetyl-CoA + H2O + 2,3,4,5-Tetrahydrodipicolinate <=> N-Acetyl-L-2-amino-6-oxopimelate + Coenzyme A  (cytoplasm)
   Genes: COBRAProtein94 [CS400_RS09900]

8. succinyldiaminopimelate transaminase (SDPTA), EC 2.6.1.17
   2-Oxoglutarate + N-Succinyl-LL-2,6-diaminoheptanedioate <=> L-Glutamate + N-Succinyl-2-L-amino-6-oxoheptanedioate  (cytoplasm)
   Genes: COBRAProtein656 [CS400_RS01535]

9. E N-acetyl-L,L-diaminopimelate aminotransferase (ADAPAT), EC 2.6.1.-
   2-Oxoglutarate + N6-Acetyl-LL-2,6-diaminoheptanedioate <=> L-Glutamate + N-Acetyl-L-2-amino-6-oxopimelate  (cytoplasm)
   Genes: COBRAProtein82 [CS400_RS05595]

10. Acetyl CoA L 2 3 4 5 tetrahydrodipicolinate N2 acetyltransferase (THPAT), EC 2.3.1.89
   Acetyl-CoA + H2O + 2,3,4,5-Tetrahydrodipicolinate <=> Coenzyme A + N-Acetyl-L-2-amino-6-oxopimelate  (cytoplasm)
   Genes: COBRAProtein94 [CS400_RS09900]

11. aspartate kinase (ASPK), EC 2.7.2.4
   L-Aspartate + ATP <=> 4-Phospho-L-aspartate + ADP  (cytoplasm)
   Genes: COBRAProtein109 [CS400_RS04180] or COBRAProtein110 [CS400_RS10080]

12. aspartate-semialdehyde dehydrogenase (ASAD), EC 1.2.1.11
   L-Aspartate 4-semialdehyde + Nicotinamide adenine dinucleotide phosphate + Phosphate <=> 4-Phospho-L-aspartate + H+ + Nicotinamide adenine dinucleotide phosphate - reduced  (cytoplasm)
   Genes: COBRAProtein100 [CS400_RS10835]

13. succinyl-diaminopimelate desuccinylase (SDPDS), EC 3.5.1.18
   H2O + N-Succinyl-LL-2,6-diaminoheptanedioate => LL-2,6-Diaminoheptanedioate + Succinate  (cytoplasm)
   Genes: COBRAProtein655 [CS400_RS12010] or COBRAProtein654 [CS400_RS08365]

14. 2,3,4,5-Tetrahydrodipicolinate:NAD+ oxidoreductase (DHDPRx), EC 1.17.1.8
   2,3-Dihydrodipicolinate + H+ + Nicotinamide adenine dinucleotide - reduced <=> Nicotinamide adenine dinucleotide + 2,3,4,5-Tetrahydrodipicolinate  (cytoplasm)
   Genes: COBRAProtein215 [CS400_RS08160]

15. tetrahydropicolinate succinylase (THDPS), EC 2.3.1.117
   H2O + Succinyl-CoA + 2,3,4,5-Tetrahydrodipicolinate => Coenzyme A + N-Succinyl-2-L-amino-6-oxoheptanedioate  (cytoplasm)
   Genes: COBRAProtein94 [CS400_RS09900]

16. dihydrodipicolinate reductase (NADPH) (DHDPRy), EC 1.3.1.26
   2,3-Dihydrodipicolinate + H+ + Nicotinamide adenine dinucleotide phosphate - reduced => Nicotinamide adenine dinucleotide phosphate + 2,3,4,5-Tetrahydrodipicolinate  (cytoplasm)
   Genes: COBRAProtein215 [CS400_RS08160]

17. dihydrodipicolinate synthase (DHDPS), EC 4.2.1.52
   L-Aspartate 4-semialdehyde + Pyruvate => 2,3-Dihydrodipicolinate + 2 H2O + H+  (cytoplasm)
   Genes: COBRAProtein216 [CS400_RS09175] or COBRAProtein217 [CS400_RS11270]

18. homoserine dehydrogenase (NADPH) (HSDy), EC 1.1.1.3
   L-Homoserine + Nicotinamide adenine dinucleotide phosphate <=> L-Aspartate 4-semialdehyde + H+ + Nicotinamide adenine dinucleotide phosphate - reduced  (cytoplasm)
   Genes: COBRAProtein388 [CS400_RS02400] or COBRAProtein389 [CS400_RS10705]

19. homoserine dehydrogenase (NADH) (HSDx), EC 1.1.1.3
   L-Aspartate 4-semialdehyde + H+ + Nicotinamide adenine dinucleotide - reduced <=> L-Homoserine + Nicotinamide adenine dinucleotide  (cytoplasm)
   Genes: COBRAProtein388 [CS400_RS02400]